Reaction: H2O + 3-Acetylpyridine-adenine dinucleotide <-> ADPribose + 3-Acetylpyridine (SABIO-RK)
MetaNetX Reaction: MNXR130395

Oryctolagus cuniculus: NAD(P)+ nucleosidase (EC 3.2.2.6). Source: Purification and characterization of a pyridine nucleotide glycohydrolase from rabbit spleen (PMID 2613697).
  H2O + 3-Acetylpyridine-adenine dinucleotide => ADPribose + 3-Acetylpyridine; tissue spleen; rate law Michaelis-Menten; pH 6.5, 39 °C; concentration(3-Acetylpyridine-adenine dinucleotide) 0 to 0.004 M, Vmax 4.5e-05 mol s^-1 g^-1, Km(3-Acetylpyridine-adenine dinucleotide) 0.00043 M, Vmax/Km(3-Acetylpyridine-adenine dinucleotide) 0.105 l g^-1 s^-1, concentration(unknown compound) 0.0037 mg/ml